# L-asparaginase 1 (ASP1, YDR321W, UniProt P38986); also called L-asparaginase I, L-asparagine amidohydrolase I, ASP I

Organism: Saccharomyces cerevisiae S288C
EC: 3.5.1.1
Location: Cytoplasm
General function: Involved in asparaginase activity
Specific function: L-asparagine + H(2)O = L-aspartate + NH(3)

## Pathways
Asparagine metabolism (PW002274); Nitrogen metabolism (PW002504); Alanine, aspartate and glutamate metabolism (ec00250); Cyanoamino acid metabolism (ec00460); Nitrogen metabolism (ec00910)

## Reactions
L-Asparagine + water => L-Aspartic acid + Ammonium

## Metabolites
Ammonia; L-Asparagine; Ammonium; water; L-Aspartic acid

## Gene Ontology
Function: hydrolase activity; hydrolase activity, acting on carbon-nitrogen (but not peptide) bonds; hydrolase activity, acting on carbon-nitrogen (but not peptide) bonds, in linear amides; asparaginase activity; catalytic activity
Process: asparagine metabolic process; metabolic process; cellular metabolic process; cellular amino acid and derivative metabolic process; cellular amino acid metabolic process; aspartate family amino acid metabolic process

## References
PMID 8026756, PMID 9169867, PMID 18407956